An enzyme

Reaction
* benzoate + NADH + H+ + O2 = (1R,6S)-1,6-dihydroxycyclohexa-2,4-diene-1-carboxylate + NAD+

Reactions in KEGG
* Benzoate + NADPH + H+ + Oxygen <=> (1R,6S)-1,6-Dihydroxycyclohexa-2,4-diene-1-carboxylate + NADP+ (R05622)
* 2-Fluorobenzoate + NADH + H+ + Oxygen <=> 2-Fluorocyclohexadiene-cis,cis-1,2-diol-1-carboxylate + NAD+ (R08100)
* 2-Fluorobenzoate + NADH + H+ + Oxygen <=> 6-Fluorocyclohexadiene-cis,cis-1,2-diol-1-carboxylate + NAD+ (R08101)
* 3-Fluorobenzoate + NADH + Oxygen + H+ <=> 3-Fluorocyclohexadiene-cis,cis-1,2-diol-1-carboxylate + NAD+ (R08108)
* 3-Fluorobenzoate + NADH + H+ + Oxygen <=> 5-Fluorocyclohexadiene-cis,cis-1,2-diol-1-carboxylate + NAD+ (R08109)
* 4-Fluorobenzoate + NADH + H+ + Oxygen <=> 4-Fluorocyclohexadiene-cis,cis-1,2-diol-1-carboxylate + NAD+ (R08110)
* Benzoate + NADH + H+ + Oxygen <=> (1R,6S)-1,6-Dihydroxycyclohexa-2,4-diene-1-carboxylate + NAD+ (R05621)
* Benzoate + NADH + H+ + Oxygen <=> 1,6-Dihydroxycyclohexa-2,4-diene-1-carboxylate + NAD+ (R07188)

Substrates
* benzoate; NADH; H+; O2

Products
* (1R,6S)-1,6-dihydroxycyclohexa-2,4-diene-1-carboxylate; NAD+

Pathways
* Benzoate degradation (map00362)
* Fluorobenzoate degradation (map00364)
* Metabolic pathways (map01100)
* Microbial metabolism in diverse environments (map01120)

The enzyme described above: benzoate 1,2-dioxygenase
EC 1.14.12.10
Class: Oxidoreductases > Acting on paired donors, with incorporation or reduction of molecular oxygen > With NADH or NADPH as one donor, and incorporation of two atoms of oxygen into the other donor
Systematic name: benzoate,NADH:oxygen oxidoreductase (1,2-hydroxylating)
Also called: benzoate hydroxylase; benzoate hydroxylase; benzoic hydroxylase; benzoate dioxygenase; benzoate,NADH:oxygen oxidoreductase (1,2-hydroxylating, decarboxylating) [incorrect]

Comment
* A system, containing a reductase which is an iron-sulfur flavoprotein (FAD), and an iron-sulfur oxygenase. Requires Fe2+.

Orthologs
* benzoate/toluate 1,2-dioxygenase subunit alpha (benA-xylX, K05549)
* benzoate/toluate 1,2-dioxygenase subunit beta (benB-xylY, K05550)

History
* EC 1.14.12.10 created 1972 as EC 1.13.99.2, transferred 1992 to EC 1.14.12.10

References
* Yamaguchi M and Fujisawa H. Characterization of NADH-cytochrome c reductase, a component of benzoate 1,2-dioxygenase system from Pseudomonas arvilla c-1. J Biol Chem 253:8848-53 (1978) PMID:214433
* Yamaguchi M and Fujisawa H. Purification and characterization of an oxygenase component in benzoate 1,2-dioxygenase system from Pseudomonas arvilla C-1. J Biol Chem 255:5058-63 (1980) PMID:7372624
* Yamaguchi M and Fujisawa H. Subunit structure of oxygenase component in benzoate-1,2-dioxygenase system from Pseudomonas arvilla C-1. J Biol Chem 257:12497-502 (1982) PMID:7130163
